Suppression of SDP1 Improves Soybean Seed Composition by Increasing Oil and Reducing Undigestible Oligosaccharides
Suppression of SDP1 Improves Soybean Seed Composition by Increasing Oil and Reducing Undigestible Oligosaccharides. Jose A. Aznar-Moreno, et al. Front Plant Sci. 2022;13:863254. PMC8983916, F8

Model for the redistribution of carbon from triacylglycerol to raffinose and stachyose. SDP1-mediated hydrolysis of triacylglycerol (TAG) yields fatty acids, which can be converted to glucose-phosphate (Glc-P) through β-oxidation, the glyoxylate cycle and gluconeogenesis. Glc-P is then synthesized to UDP-Galactose (UDP-Gal) and sucrose, the precursors for raffinose and stachyose. It is possible for diacylglycerol (DAG) to be further hydrolyzed to provide additional fatty acids, as well as glycerol, for conversion to glucose. In this simplified pathway, not all enzymatic steps or intermediate metabolites are indicated. DHAP, dihydroxyacetone phosphate; GolS, Galactinol Synthase; OAA, oxaloacetate; RS, raffinose synthase; STS, stachyose synthase.
